# 2,4,6/3,5-Pentahydroxycyclohexanone
KEGG compound C00691
Also called: scyllo-Inosose; 2-Inosose

Properties:
Formula: C6H10O6
Exact mass: 178.0477
Mol weight: 178.14

Reactions:
myo-Inositol + NAD+ <=> 2,4,6/3,5-Pentahydroxycyclohexanone + NADH + H+ (R01183, EC 1.1.1.18)
L-Glutamine + 2,4,6/3,5-Pentahydroxycyclohexanone <=> 2-Oxoglutaramate + 1-Amino-1-deoxy-scyllo-inositol (R02781, EC 2.6.1.50)
2,4,6/3,5-Pentahydroxycyclohexanone <=> 3D-3,5/4-Trihydroxycyclohexane-1,2-dione + H2O (R02782, EC 4.2.1.44)
2,4,6/3,5-Pentahydroxycyclohexanone <=> D-2,3-Diketo 4-deoxy-epi-inositol + H2O (R05659)
1-Keto-D-chiro-inositol <=> 2,4,6/3,5-Pentahydroxycyclohexanone (R09952, EC 5.3.99.11)
scyllo-Inositol + NAD+ <=> 2,4,6/3,5-Pentahydroxycyclohexanone + NADH + H+ (R09953, EC 1.1.1.370)
scyllo-Inositol + NADP+ <=> 2,4,6/3,5-Pentahydroxycyclohexanone + NADPH + H+ (R09954, EC 1.1.1.371, 1.1.1.-)
2,4,6/3,5-Pentahydroxycyclohexanone + NAD+ <=> 3-Dehydro-scyllo-inosose + NADH + H+ (R11770, EC 1.1.1.-)

Pathways:
Streptomycin biosynthesis (map00521)
Inositol phosphate metabolism (map00562)
Metabolic pathways (map01100)
Biosynthesis of secondary metabolites (map01110)
Microbial metabolism in diverse environments (map01120)

Cross-references:
CAS: 488-64-2
PubChem: 3959
ChEBI: 17811
PDB-CCD: ISE[PDBj]
J-GLOBAL: J431.500F
